Possible Homo sapiens genes, matched automatically to the figure's text: CDK2, ATM, ATR, BID, STS, MYC, CASP3, MDM2, PERP, TSC2, PTEN, CCIN

Caption: , under CC BY. Some of the genes, such as PIGs, CDK4/6, CASP9, IGF-BP3, GADD45 invovled in the pathway are found to be related to Alzheimer’s disease.
Paper: THD-Module Extractor: An Application for CEN Module Extraction and Interesting Gene Identification for Alzheimer’s Disease. Tulika Kakati, et al. Sci Rep. 2016;6:38046. PMC5128915, Figure 2
Pathway figure: THD-Module Extractor: An Application for CEN Module Extraction and Interesting Gene Identification for Alzheimer’s Disease
